Regulon: MOCO_RNA_motif regulon
Species: Shewanella baltica OS155
Database: RegPrecise 3
Biological process: Molybdopterin biosynthesis; Molybdenum homeostasis
Effector: Molybdenum
Regulator family: RF01055
Regulog: MOCO_RNA_motif - Shewanellaceae
Regulator type: RNA regulatory element
Size: 7 genes in 1 operons
Method: comparative genomics reconstruction; positions are relative to the first gene's start codon

Regulated operons:
- moaA-moaC-moaD-moaE-modA-modB-modC. Element: CGGTGACGGTTCTCC... at -87 (score 93.8). Genes: moaA (Sbal_0284): Molybdenum cofactor biosynthesis protein MoaA; moaC (Sbal_0285): Molybdenum cofactor biosynthesis protein MoaC; moaD (Sbal_0286): Molybdenum cofactor biosynthesis protein MoaD; moaE (Sbal_0287): Molybdenum cofactor biosynthesis protein MoaE; modA (Sbal_0288): Molybdenum ABC transporter, periplasmic molybdenum-binding protein ModA (TC 3.A.1.8.1); modB (Sbal_0289): Molybdenum ABC transporter, permease protein (TC 3.A.1.8.1); modC (Sbal_0290): Molybdenum ABC transporter, ATP-binding protein (TC 3.A.1.8.1).
